Dmkn (MGI:MGI:1920962)
Organism: Mus musculus
Type: Gene Ontology causal activity model

Annotated activities:
- Dmkn has no recorded molecular function [no data found: GO_REF:0000015]
- Dmkn acts causally upstream of or within cornified envelope assembly [mutant phenotype: PMID 24794495]
Other statements:
- Dmkn (located in extracellular region) [direct assay: PMID 15256262]